tRNA pseudouridine synthase-like 1 (gene PUSL1, UniProt Q8N0Z8, HMDBP10644, locus 1p36.33); also called tRNA pseudouridylate synthase-like 1, tRNA-uridine isomerase-like 1

Organism: Homo sapiens
Type: enzyme
EC: 5.4.99.12
Location: Cytoplasmic
General function: Involved in RNA binding
Specific function: tRNA uridine = tRNA pseudouridine
Domains: PseudoU_synth_1 (PF01416)

Associated metabolites:
Pseudouridine; Uridine

Gene Ontology:
Function: pseudouridine synthase activity; rna binding; nucleic acid binding; catalytic activity; binding; intramolecular transferase activity; isomerase activity
Process: metabolic process; pseudouridine synthesis; rna modification; macromolecule metabolic process; cellular macromolecule metabolic process; rna metabolic process

References:
PMID 14702039, PMID 15489334, PMID 16710414